MetaCyc pathway: Entner-Doudoroff pathway I

11 reactions in ModelSEED biochemistry, ordered through shared intermediates.

1. rxn00459 | 2-phospho-D-glycerate hydro-lyase (phosphoenolpyruvate-forming) | 2-Phospho-D-glycerate <=> H2O + Phosphoenolpyruvate | EC 4.2.1.11; dG'0 -0.8 +/- 0.3 kcal/mol (openTECR)
2. rxn00148 | ATP:pyruvate 2-O-phosphotransferase | ATP + Pyruvate <=> ADP + Phosphoenolpyruvate + H+ | EC 2.7.1.40; dG'0 4.7 +/- 1.1 kcal/mol (openTECR)
3. rxn00604 | D-glucose-6-phosphate:NADP+ 1-oxidoreductase | NADP + D-glucose-6-phosphate <=> NADPH + H+ + 6-phospho-D-glucono-1-5-lactone | EC 1.1.1.363, 1.1.1.49; dG'0 -1.0 +/- 1.1 kcal/mol (openTECR)
4. rxn01476 | 6-Phospho-D-glucono-1,5-lactone lactonohydrolase | H2O + 6-phospho-D-glucono-1-5-lactone => H+ + 6-Phospho-D-gluconate | EC 3.1.1.31; dG'0 -5.3 +/- 0.4 kcal/mol (eQuilibrator)
5. rxn01477 | 6-Phospho-D-gluconate hydro-lyase(2-dehydro-3-deoxy-6-phospho-D-gluconate-forming) | 6-Phospho-D-gluconate => H2O + 2-Keto-3-deoxy-6-phosphogluconate | EC 4.2.1.12; dG'0 -9.3 +/- 0.7 kcal/mol (eQuilibrator)
6. rxn03884 | 2-dehydro-3-deoxy-D-gluconate-6-phosphate D-glyceraldehyde-3-phosphate-lyase | 2-Keto-3-deoxy-6-phosphogluconate <=> Pyruvate + Glyceraldehyde3-phosphate | EC 4.1.2.-, 4.1.2.14; dG'0 3.9 +/- 0.1 kcal/mol (openTECR)
7. rxn00781 | D-glyceraldehyde-3-phosphate:NAD+ oxidoreductase (phosphorylating) | NAD + Phosphate + Glyceraldehyde3-phosphate <=> NADH + H+ + 1,3-Bisphospho-D-glycerate | EC 1.2.1.12, 1.2.1.59; dG'0 0.5 +/- 0.6 kcal/mol (openTECR)
8. rxn01100 | ATP:3-phospho-D-glycerate 1-phosphotransferase | ATP + 3-Phosphoglycerate <=> ADP + 1,3-Bisphospho-D-glycerate | EC 2.7.2.3; dG'0 4.9 +/- 0.3 kcal/mol (openTECR)
9. rxn01106 | 2-Phospho-D-glycerate 2,3-phosphomutase | 2-Phospho-D-glycerate <=> 3-Phosphoglycerate | EC 5.4.2.1, 5.4.2.11, 5.4.2.12; dG'0 -1.4 +/- 0.2 kcal/mol (openTECR)
10. rxn01975 | beta-D-Glucose-6-phosphate:NADP+ 1-oxoreductase | NADP + beta-D-Glucose 6-phosphate <=> NADPH + H+ + 6-phospho-D-glucono-1-5-lactone | EC 1.1.1.49; dG'0 -1.0 +/- 1.1 kcal/mol (openTECR)
11. rxn47178 | unnamed reaction | ADP + H+ => ATP + Pyruvate | dG'0 -293.0 +/- 1.5 kcal/mol (dGPredictor)

Classes: Entner-Duodoroff Pathways; Sugar Degradation; Carbohydrate Degradation; Generation of Precursor Metabolite and Energy; Degradation/Utilization/Assimilation

Contained in: superpathway of glycolysis and the Entner-Doudoroff pathway

Contains: Entner-Doudoroff shunt